An enzyme

[Reaction]
- spermidine + putrescine = sym-homospermidine + propane-1,3-diamine

[Reactions in KEGG]
- Putrescine + Spermidine <=> sym-Homospermidine + 1,3-Diaminopropane (R01919)

[Substrates]
- spermidine; putrescine

[Products]
- sym-homospermidine; propane-1,3-diamine

This enzyme is homospermidine synthase (spermidine-specific).
EC 2.5.1.45
Class: Transferases > Transferring alkyl or aryl groups, other than methyl groups > Transferring alkyl or aryl groups, other than methyl groups (only sub-subclass identified to date)
Systematic name: spermidine:putrescine 4-aminobutyltransferase (propane-1,3-diamine-forming)

[Comment]
- A eukaryotic enzyme found in plants. The reaction occurs in three steps, with some of the intermediates presumably remaining enzyme-bound: (a) NAD+-dependent dehydrogenation of spermidine to 4-iminobutan-1-amine, (b) attack by water forming 4-aminobutanal (and releasing propane-1,3-diamine), and (c) condensation of 4-aminobutanal with purescine, which forms homospermidine and restores NAD+. This enzyme is more specific than EC 2.5.1.44, homospermidine synthase, which is found in bacteria, as it cannot use putrescine as donor of the 4-aminobutyl group. Forms part of the biosynthetic pathway of the poisonous pyrrolizidine alkaloids of the ragworts (Senecio).

[Orthologs]
- homospermidine synthase (spermidine-specific) (HSS1, K21300)

[History]
- EC 2.5.1.45 created 2001

[References]
- Bottcher F et al. Biosynthesis of pyrrolizidine alkaloids: putrescine and spermidine are essential substrates of enzymatic homospermidine formation. Can J Chem 72:80-85 (1994)
- Ober D and Hartmann T. Homospermidine synthase, the first pathway-specific enzyme of pyrrolizidine alkaloid biosynthesis, evolved from deoxyhypusine synthase. Proc Natl Acad Sci U S A 96:14777-82 (1999) PMID:10611289
- Ober D et al. Cloning and expression of homospermidine synthase from Senecio vulgaris: a revision. Phytochemistry 55:305-9 (2000) PMID:11117877
